A glycan

Properties
Mass: 1057
Composition: (Gal)2 (GalNAc)1 (Glc)1 (GlcNAc)1 (LFuc)1

Name of this glycan: (Gal)2 (GalNAc)1 (Glc)1 (GlcNAc)1 (LFuc)1
KEGG glycan G12268
